SynGO synapse annotation of Cacna2d3
GO-CAM causal activity model. Organism: Mus musculus.
Rationale: Figure 6: "live-cell labeling of MSNs cotransfected with HA-tagged CACNA2D subunits and soluble eGFP revealed that all CACNA2D isoforms are expressed on the surface of presynaptic axonal varicosities and thus can in theory contribute to synaptic functions in GABAergic neurons" Figure 8: presynaptic overexpression of CACNA2D3 (α2δ-3 Calcium Channel) was enriched at synaptic puncta Davies A, et al. 2010 (PMID:20080692, Fig. 4G) showed CACNA2D subunits are most likely linked to the plasma membrane via GPI anchor, hence we selected "anchored component of ... membrane". Experimental description: M&M: "Animal procedures for WT BALB/c and 2 mutant mice were performed" "The α2δ-3 knock-out mice (α2δ-3-/-) generated by Deltagen (B6.129P2-Cacna2d3tm1Dgen; Neely et al., 2010) were originally purchased from The Jackson Laboratory and provided by Jutta Engel (Saarland University, Germany). Knock-out was obtained by targeted insertion of a bacterial LacZ cassette into the Cacna2d3 gene such that the endogenous promoter drives the expression of β-galactosidase. The following primers were used for detecting the WT allele (F1-R, 183 bp fragment) and the knock-out allele (F2-R, 331 bp fragment): F1: 5'-TAGAAAAGATGCACTGGTCACCAGG-3', F2: 5'-GGGCCAGCTCATTCCTCCCACTCAT-3', R: 5'-GCAGAAGGCACATTGCCATACTCAC-3' by use of standard PCR conditions (annealing at 63°C for 30 s)."

Annotated activities:
1. activity of Cacna2d3 [cell-based assay, over expression analysis, super-resolution microscopy: PMID 30683685]
   occurs in: presynaptic active zone membrane (part of GABA-ergic synapse (part of striatum)) [PMID 30683685]

Gene products: Cacna2d3